ZNF821 (zinc finger protein 821)
Signalling relations curated in SPIKE. Organism: Homo sapiens.

- Interacts with: CCDC85B (Y2H) [PMID 16189514]